Reaction catalysed:
- 2,3-dihydroxybenzoate + holo-[ACP] + ATP = 2,3-dihydroxybenzoyl-[ACP] + AMP + diphosphate
Rhea reactions: 2,3-dihydroxybenzoate + holo-[ACP] + ATP = 2,3-dihydroxybenzoyl-[ACP] + AMP + diphosphate (RHEA:61652)
Pathways recorded on its proteins:
- Siderophore biosynthesis; enterobactin biosynthesis (2)
- Siderophore biosynthesis; bacillibactin biosynthesis (1)
- Siderophore biosynthesis; vibriobactin biosynthesis (1)

Swiss-Prot proteins (4 in 4 organisms):
- Bacillus subtilis (strain 168): dhbE (P40871)
- Escherichia coli (strain K12): entE (P10378)
- Escherichia coli O157:H7: entE (Q8XBV3)
- Vibrio cholerae serotype O1 (strain ATCC 39315 / El Tor Inaba N16961): vibE (O07899)

This is EC 6.2.1.71, 2,3-dihydroxybenzoate--[aryl-carrier protein] ligase.
Class: Ligases (EC 6.-.-.-) > Forming carbon-sulfur bonds (EC 6.2.-.-) > Acid--thiol ligases (EC 6.2.1.-)
Comments:
- The adenylation domain of the enzyme catalyzes the activation of 2,3-dihydroxybenzoate to (2,3-dihydroxybenzoyl)adenylate, followed by the transfer the activated compound to the free thiol of a phosphopantetheine arm of an aryl-carrier protein domain of a specific non-ribosomal peptide synthase.
- For example, the EntE enzyme of Escherichia coli is part of the enterobactin synthase complex, the VibE enzyme of Vibrio cholerae is part of the vibriobactin synthase complex, and the DhbE enzyme of Bacillus subtilis is part of the bacillibactin synthase complex.
- Formerly EC 2.7.7.58.
